A KEGG ortholog group

Functional classification:
* KEGG Orthology (KO) > Not Included in Pathway or Brite > Unclassified: metabolism > Enzymes with EC numbers
* Enzymes > 5. Isomerases > 5.5  Intramolecular lyases > 5.5.1  Intramolecular lyases (only sub-subclass identified to date) > 5.5.1.30  this ortholog

Name of this ortholog: labda-7,13-dienyl diphosphate synthase
KEGG ortholog K03463
EC: 5.5.1.30

References:
* Yamada Y et al. Chemical diversity of labdane-type bicyclic diterpene biosynthesis in Actinomycetales microorganisms. J Antibiot (Tokyo) 69:515-23 (2016) doi:10.1038/ja.2015.147
